Equation: narbomycin + 4 reduced [2Fe-2S]-[ferredoxin] + 2 O2 + 4 H(+) = novapikromycin + 4 oxidized [2Fe-2S]-[ferredoxin] + 2 H2O
Left side:
- narbomycin [narbomycin(1+)]: CHEBI:76801; formula C28H48NO7, charge 1; SMILES CC[C@H]1OC(=O)[C@H](C)C(=O)[C@H](C)[C@@H](O[C@@H]2O[C@H](C)C[C@H]([NH+](C)C)[C@H]2O)[C@@H](C)C[C@@H](C)C(=O)/C=C/[C@H]1C
- 4 x reduced [2Fe-2S]-[ferredoxin]: GENERIC:10001; reactive part [2Fe-2S](1+) (CHEBI:33738)
- 4 x H(+) [hydron]: CHEBI:15378; formula H, charge 1; SMILES [H+]
- 2 x O2 [dioxygen]: CHEBI:15379; formula O2, charge 0; SMILES O=O
Right side:
- novapikromycin [novapikromycin(1+)]: CHEBI:77351; formula C28H48NO9, charge 1; SMILES C[C@H]1C(=O)O[C@H]([C@@H](C)O)[C@@](C)(O)/C=C/C(=O)[C@H](C)C[C@H](C)[C@H](O[C@@H]2O[C@H](C)C[C@H]([NH+](C)C)[C@H]2O)[C@@H](C)C1=O
- 4 x oxidized [2Fe-2S]-[ferredoxin]: GENERIC:10000; reactive part [2Fe-2S](2+) (CHEBI:33737)
- 2 x H2O [water]: CHEBI:15377; formula H2O, charge 0; SMILES O
Reaction SMILES (left to right): CC[C@H]1OC(=O)[C@H](C)C(=O)[C@H](C)[C@@H](O[C@@H]2O[C@H](C)C[C@H]([NH+](C)C)[C@H]2O)[C@@H](C)C[C@@H](C)C(=O)/C=C/[C@H]1C.S1[Fe]S[Fe+]1.S1[Fe]S[Fe+]1.S1[Fe]S[Fe+]1.S1[Fe]S[Fe+]1.O=O.O=O.[H+].[H+].[H+].[H+]>>C[C@H]1C(=O)O[C@H]([C@@H](C)O)[C@@](C)(O)/C=C/C(=O)[C@H](C)C[C@H](C)[C@H](O[C@@H]2O[C@H](C)C[C@H]([NH+](C)C)[C@H]2O)[C@@H](C)C1=O.S1[Fe+]S[Fe+]1.S1[Fe+]S[Fe+]1.S1[Fe+]S[Fe+]1.S1[Fe+]S[Fe+]1.[H]O[H].[H]O[H]
Status: approved, chemically balanced.

Enzymes curated in Swiss-Prot (1 proteins, 1 organisms):
- Streptomyces venezuelae: pikC (O87605; experimental; PMID:16825192, PMID:19124459, PMID:19833867, PMID:24627965, PMID:9778370, PMID:9831532)

Literature: PMID:16825192, PMID:16724858, PMID:19124459, PMID:9831532

Enzyme classification: EC 1.14.15.33, pikromycin synthase
Cross-references: KEGG R10627
Rhea entry RHEA:40535.
